Organism: Homo sapiens
Source: DisGeNet, disease

Members (46):
1. ADH1B, ADH1C, ADH4, ALDH2, BAG3, CCKAR, CDK20, CHRNA3, CHRNA5, COMT, CYP2E1, ERCC1, FSHB, GABBR1, GABRA2, GABRG2, GATA4, GGT1, GHSR, GPHN, HTR2A, HTR3A, HTR4, LHB, MCM5, NPY, NPY2R, OPRM1, PDE4B, PDYN, PPM1G, RCBTB1, SAT1, SHBG, SLC6A4, SNCA, ST18, TACR1, TACR3, TAS2R13, TAS2R16, TAS2R38, TBX19, TF, TPH2, VWF

Category: Alcohol Use Disorder